ZNRF3 (zinc and ring finger 3)
Signalling relations curated in SPIKE. Organism: Homo sapiens.

Interacts with: ZMYND10 (Y2H) [PMID 19690564]; GFI1B (Y2H) [PMID 16713569]